microRNA: mmu-miR-429-3p
Species: Rattus norvegicus
Database: miRTarBase
Content: experimentally tested microRNA to target interactions; genes are those of the organism named

Repressed targets with strong evidence (2):
- Zeb1 (zinc finger E-box binding homeobox 1): Western blot, immunohistochemistry, Microarray, qRT-PCR; PMID 19167416
- Zeb2 (zinc finger E-box binding homeobox 2): Western blot, immunohistochemistry, Microarray, qRT-PCR, Other; PMID 19167416
